LPS core biosynthesis in Salmonella typhimurium (strain LT2 / SGSC1412 / ATCC 700720)

Class: Bacterial outer membrane biogenesis

Member: Phosphoethanolamine transferase CptA, gene cptA (STM4118), UniProt Q7CPC0, EC 2.7.-.-
  Location: Cell inner membrane; Multi-pass membrane protein
  Function: Catalyzes the addition of a phosphoethanolamine moiety to the outer membrane lipopolysaccharide core.
Member: Phosphoheptose isomerase, gene gmhA (STM0310), UniProt P63223, EC 5.3.1.28
  2 D-sedoheptulose 7-phosphate = D-glycero-alpha-D-manno-heptose 7-phosphate + D-glycero-beta-D-manno-heptose 7-phosphate [RHEA:27489]
  Cofactors: Zn(2+)
  Location: Cytoplasm
  Function: Catalyzes the isomerization of sedoheptulose 7-phosphate in D-glycero-D-manno-heptose 7-phosphate.
Member: D-glycero-beta-D-manno-heptose-1,7-bisphosphate 7-phosphatase, gene gmhB (STM0248), UniProt Q8ZRM8, EC 3.1.3.82
  D-glycero-beta-D-manno-heptose 1,7-bisphosphate + H2O = D-glycero-beta-D-manno-heptose 1-phosphate + phosphate [RHEA:28518]
  Cofactors: Mg(2+), Zn(2+)
  Location: Cytoplasm
Member: ADP-L-glycero-D-manno-heptose-6-epimerase, gene hldD (STM3710), UniProt P67912, EC 5.1.3.20
  ADP-D-glycero-beta-D-manno-heptose = ADP-L-glycero-beta-D-manno-heptose [RHEA:17577]
  Cofactors: NADP(+)
Member: Bifunctional protein HldE, gene hldE (STM3200), UniProt Q7CPR9, EC 2.7.1.167, 2.7.7.70
  D-glycero-beta-D-manno-heptose 7-phosphate + ATP = D-glycero-beta-D-manno-heptose 1,7-bisphosphate + ADP + H(+) [RHEA:27473]
  D-glycero-beta-D-manno-heptose 1-phosphate + ATP + H(+) = ADP-D-glycero-beta-D-manno-heptose + diphosphate [RHEA:27465]
Member: Lipopolysaccharide 1,6-galactosyltransferase, gene waaB (STM3719), UniProt Q06994, EC 2.4.1.-
  alpha-D-Glc-(1->3)-[L-alpha-D-Hep-(1->7)]-4-O-PO3(2-)-L-alpha-D-Hep-(1->3)-4-O-PO3(2-)-L-alpha-D-Hep-(1->5)-[alpha-Kdo-(2->4)]-alpha-Kdo-(2->6)-lipid A + UDP-alpha-D-galactose = alpha-D-Gal-(1->6)-alpha-D-Glc-(1->3)-[L-alpha-D-Hep-(1->7)]-4-O-PO3(2-)-L-alpha-D-Hep-(1->3)-4-O-PO3(2-)-L-alpha-D-Hep-(1->5)-[alpha-Kdo-(2->4)]-alpha-Kdo-(2->6)-lipid A + UDP + H(+) [RHEA:29959] PMID:6403519
  Function: Galactosyltransferase involved in the biosynthesis of the core oligosaccharide region of lipopolysaccharide (LPS) (PubMed:6403519). Catalyzes the addition of galactose from UDP-galactose to the first glucose residue of the LPS outer core (PubMed:6403519).
  Evidence for the pathway: experimental (PMID:6403519)
Member: Lipopolysaccharide heptosyltransferase 1, gene waaC (STM3712), UniProt P26469, EC 2.4.99.23
  an alpha-Kdo-(2->4)-alpha-Kdo-(2->6)-lipid A + ADP-L-glycero-beta-D-manno-heptose = an L-alpha-D-Hep-(1->5)-[alpha-Kdo-(2->4)]-alpha-Kdo-(2->6)-lipid A + ADP + H(+) [RHEA:74067] PMID:1527014
  Location: Cell inner membrane; Peripheral membrane protein; Cytoplasmic side
  Evidence for the pathway: experimental (PMID:1527014)
Member: Lipopolysaccharide heptosyltransferase 2, gene waaF (STM3711), UniProt P37421, EC 2.4.99.24
  an L-alpha-D-Hep-(1->5)-[alpha-Kdo-(2->4)]-alpha-Kdo-(2->6)-lipid A + ADP-L-glycero-beta-D-manno-heptose = an L-alpha-D-Hep-(1->3)-L-alpha-D-Hep-(1->5)-[alpha-Kdo-(2->4)]-alpha-Kdo-(2->6)-lipid A + ADP + H(+) [RHEA:74071]
  Evidence for the pathway: by similarity
Member: Lipopolysaccharide 1,3-galactosyltransferase, gene waaI (STM3718), UniProt P19816, EC 2.4.1.44
  UDP-alpha-D-galactose + [lipopolysaccharide] = UDP + 3-alpha-D-galactosyl-[lipopolysaccharide]. PMID:24479701, PMID:4898284
  Cofactors: Mg(2+)
  Regulation: Inhibited in a competitive manner by closely related nonsubstrate lipopolysaccharides.
  Evidence for the pathway: experimental (PMID:24479701, PMID:3002571, PMID:4898284)
Member: Lipopolysaccharide 1,2-glucosyltransferase, gene waaJ (STM3717), UniProt P19817, EC 2.4.1.58
  UDP-glucose + [lipopolysaccharide] = UDP + D-glucosyl-[lipopolysaccharide]. PMID:24479701
  Cofactors: Mg(2+)
  Location: Cell inner membrane
  Evidence for the pathway: experimental (PMID:24479701, PMID:3002571)
Member: Lipopolysaccharide 1,2-N-acetylglucosaminetransferase, gene waaK (STM3714), UniProt P26470, EC 2.4.1.56
  UDP-N-acetyl-alpha-D-glucosamine + [lipopolysaccharide] = UDP + N-acetyl-alpha-D-glucosaminyl-[lipopolysaccharide]. PMID:24479701
  Location: Cell inner membrane; Peripheral membrane protein
  Function: Transferase involved in the biosynthesis of the core oligosaccharide region of lipopolysaccharide (LPS) (PubMed:24479701). Catalyzes the addition of the terminal N-acetyl-D-glucosamine (GlcNAc) group to the outer-core glucose II, the last step of the lipid A-core oligosaccharide biosynthesis (PubMed:24479701).
  Evidence for the pathway: experimental (PMID:24479701, PMID:1657881)
Member: Lipopolysaccharide core heptose(I) kinase WaaP, gene waaP (STM3721), UniProt Q06995, EC 2.7.1.235
  an L-alpha-D-Hep-(1->3)-L-alpha-D-Hep-(1->5)-[alpha-Kdo-(2->4)]-alpha-Kdo-(2->6)-lipid A + ATP = an L-alpha-D-Hep-(1->3)-4-O-phospho-L-alpha-D-Hep-(1->5)-[alpha-Kdo-(2->4)]-alpha-Kdo-(2->6)-lipid A + ADP + H(+) [RHEA:74087]
  Cofactors: Mg(2+)
  Evidence for the pathway: experimental (PMID:10899846, PMID:9224709)
Member: Lipopolysaccharide core heptose(II) kinase WaaY, gene waaY (STM3716), UniProt P26472, EC 2.7.1.-
  alpha-D-Glc-(1->3)-[L-alpha-D-Hep-(1->7)]-L-alpha-D-Hep-(1->3)-4-O-PO3(2-)-L-alpha-D-Hep-(1->5)-[alpha-Kdo-(2->4)]-alpha-Kdo-(2->6)-lipid A + ATP = alpha-D-Glc-(1->3)-[L-alpha-D-Hep-(1->7)]-4-O-PO3(2-)-L-alpha-D-Hep-(1->3)-4-O-PO3(2-)-L-alpha-D-Hep-(1->5)-[alpha-Kdo-(2->4)]-alpha-Kdo-(2->6)-lipid A + ADP + H(+) [RHEA:29931]
  Function: Kinase involved in the biosynthesis of the core oligosaccharide region of lipopolysaccharide (LPS). Catalyzes the phosphorylation of the second heptose unit (HepII) of the inner core.
  Evidence for the pathway: by similarity
Member: Probable 3-deoxy-manno-octulosonic acid transferase, gene waaZ (STM3715), UniProt P26473, EC 2.4.99.15
  an alpha-Kdo-(2->4)-alpha-Kdo-(2->6)-lipid IVA + CMP-3-deoxy-beta-D-manno-octulosonate = an alpha-Kdo-(2->4)-alpha-Kdo-(2->4)-alpha-Kdo-(2->6)-lipid IVA + CMP + H(+) [RHEA:73831]
  Location: Cytoplasm
  Function: Involved in the biosynthesis of the core oligosaccharide region of lipopolysaccharide (LPS) (By similarity). Required for the addition of 3-deoxy-D-manno-oct-2-ulosonic acid III (KdoIII) to the KdoII residue of the inner lipopolysaccharide core (By similarity).
  Evidence for the pathway: by similarity
